TXLNG (taxilin gamma)
Signalling relations curated in SPIKE. Organism: Homo sapiens.

- Upstream: MYC activates (+) TXLNG by transcription regulation. MYC putative target genes [Zeller 2006, PMID 17093053]
- Interacts with: MAX (Y2H) [PMID 20936779]